SDHAF4 (chromosome 6 open reading frame 57)
Signalling relations curated in SPIKE. Organism: Homo sapiens.

- Interacts with: SIAH1 (IP) [PMID 16713569]